MNXR194725: theobromine synthase

Reaction: S-adenosyl-L-homocysteine (MNXM1102167) + theobromine (MNXM905) = (S)-S-adenosyl-L-methionine (MNXM1363766) + 7-methylxanthosine (MNXM2341)
Not balanced or not checked.
Compounds:
- S-adenosyl-L-homocysteine (MNXM1102167; chebi:57856), C14H20N6O5S, charge 0, SMILES NC1=NC=NC2=C1N=CN2[C@@H]1O[C@H](CSCC[C@H]([NH3+])C(=O)[O-])[C@@H](O)[C@H]1O
- theobromine (MNXM905; chebi:28946), C7H8N4O2, charge 0, SMILES CN1C=NC2=C1C(=O)NC(=O)N2C
- (S)-S-adenosyl-L-methionine (MNXM1363766; chebi:142094), C15H23N6O5S, charge 1, SMILES C[S@@+](CC[C@H]([NH3+])C(=O)[O-])C[C@H]1O[C@@H](N2C=NC3=C2N=CN=C3N)[C@H](O)[C@@H]1O
- 7-methylxanthosine (MNXM2341; chebi:49310), C11H15N4O6, charge 1, SMILES C[N+]1=CN([C@@H]2O[C@H](CO)[C@@H](O)[C@H]2O)C2=C1C(=O)NC(=O)N2
EC numbers: 2.1.1.159 (theobromine synthase); 2.1.1.160 (caffeine synthase)

The same reaction in each source database:
- SABIO-RK 15255: S-Adenosyl-L-methionine + 7-Methylxanthosine = S-Adenosyl-L-homocysteine + Theobromine
